Pathway figure: Mitogen-activated protein kinase (MAPK) signaling pathway
Paper: Transcriptional landscapes at the intersection of neuronal apoptosis and substance P-induced survival: exploring pathways and drug targets. S Paparone, et al. Cell Death Discov. 2016;2:16050. PMC4979452, F2
Text mining of the figure suggests these Homo sapiens genes: EGF, FGF2, FLT3, EGFR, RET, FGFR2, NCK1, ARHGEF1, EPS8, RASA3, RASA2, GRB14, GRB2, GRB7, GRB10, GAB1, RASAL2, RAP1A, SOS1, SOS2, PRKY, MAPK3, TRAF2, MAP2K2, MAP2K3, MAPKAPK2, ATF1, ETS2, ATF3, NCOA3, SRF, SP3, SP1, BAD

Caption: Mitogen-activated protein kinase (MAPK) signaling pathway. The canonical MAPK cascade is activated by a wide variety of stimuli and receptors promoting cell survival and proliferation. This pathway includes a set of adaptors, such as SHC and GRB2, linking the receptor to a guanine nucleotide exchange factor (GEF) such as SOS and C3G, transducing the signal to small GTP-binding proteins (Ras), which in turn activate the core unit of the cascade composed of a MAPKKK (Raf), a MAPKK (MEK1/2 (MAPK/ERK kinase-1/2)) and a MAPK (ERK). An activated ERK dimer, in turn, regulates several targets in the cytosol and translocates to the nucleus where it phosphorylates a variety of transcription factors regulating gene expression. Negative regulators of ERK pathway include MKPs. Pathway objects and links are described separately in the .
